MNXR109413: R05237

Reaction: trans-3-Chloroallyl aldehyde + H2O = trans-3-Chloroacrylic acid
Not balanced or not checked.
Compounds:
- trans-3-Chloroallyl aldehyde (MNXM5312; chebi:190243), C3H3ClO, charge 0, SMILES O=C/C=C/Cl
- H2O (WATER; mnx:WATER), H2O, charge 0, SMILES [H]O[H]
- trans-3-Chloroacrylic acid (MNXM738792; keggC:C06614), C3H3ClO2, charge 0, SMILES O=C(O)/C=C/Cl
EC numbers: 1.2.1.3 (aldehyde dehydrogenase (NAD(+)))

The same reaction in each source database:
- KEGG R05237: trans-3-Chloroallyl aldehyde + H2O <=> trans-3-Chloroacrylic acid + 2 H+
- ModelSEED rxn03552 (R05237): H2O + 3-Chloroallyl aldehyde = 3 H+ + trans-3-Chloroacrylic acid
- ModelSEED rxn34309 (CHLREDRAFT_135609 aldehyde dehydrogenase  [SP:A8IJ19_CHLRE]; CHLREDRAFT_135609 aldehyde dehydrogenase [SP:A8IJ19_CHLRE]; R_R05237_c): H2O + 3-Chloroallyl aldehyde = 2 H+ + trans-3-Chloroacrylic acid
